References for The Antimicrobial Snakin (ASN) Family (TC 8.B.46)
============================================================

Almasia, N.I., V. Nahirñak, H.E. Hopp, and C. Vazquez-Rovere. (2020). Potato Snakin-1: an antimicrobial player of the trade-off between host defense and development. Plant Cell Rep 39: 839-849.
Nahirñak, V., N.I. Almasia, V.V. Lia, H.E. Hopp, and C. Vazquez Rovere. (2024). Unveiling the defensive role of Snakin-3, a member of the subfamily III of Snakin/GASA peptides in potatoes. Plant Cell Rep 43: 47.